Defective cleavage of FV variant at R334

Organism: Homo sapiens
Source: Reactome R-HSA-9930479

Under normal physiological conditions, activated protein C (APC) regulates clotting by cleaving factor Va (FVa) at residues R534 and R334, thereby preventing excessive clot formation. This Reactome event describes two missense variants, FV R334T (FV Cambridge) and FV I387T (FV Liverpool), which interfere with APC-mediated cleavage at R334. This disrupted FVa proteolysis leads to prolonged clotting activity of FVa, potentially increasing the risk of venous thromboembolism (VTE) in individuals carrying either of these mutations (Williamson D et al., 1998; Franco RF et al., 1998; Norström E et al., 2002; Mumford AD et al., 2003; Steen M et al., 2004; reviewed by Moore GW et al., 2023).
PMID: 36695379, 14695241, 12091344, 14617013, 9858251, 9454742

Part of: Defective FV causes thrombophilia

Steps:

Step 1. F5 R334T, I387T is not cleaved by activated protein C
Failed reaction: it does not take place, and no products form. Normal inputs: F5 R334T, F5 I387T
Takes place in: extracellular region
Defective catalyst: Activated protein C:Protein S [plasma membrane], lacking its normal serine-type endopeptidase activity (active unit: Activated protein C) (EC 3.4.21.-)
Under normal physiological conditions, activated protein C (APC) regulates clotting by cleaving factor Va (FVa) at residues R534 and R334, thereby preventing excessive clot formation. This Reactome event describes two APC-resistant FV variants, FV R334T (FV Cambridge) and FV I387T (FV Liverpool), that impair APC ability to inactivate FVa by cleaving it at R334. The defective cleavage of these FV variants at R344 may also interfere with APC-mediated inactivation of factor VIIIa (FVIIIa), where non-activated but APC-cleaved FV functions as an APC cofactor. The FV R334T (FV Cambridge) mutation leads to incomplete inactivation of FVa by APC, an effect that is partially mitigated by the presence of protein S (Norström E et al., 2002; reviewed by Moore GW et al., 2023). In contrast, FV I387T (FV Liverpool) exerts more pronounced effects due to the the gain of a glycosylation site near residue R334, which impairs APC-mediated cleavage of FVa (Steen M et al., 2004). These conditions results in prolonged clotting activity of FVa, potentially increasing the risk of venous thromboembolism (VTE) in individuals carrying either of these mutations (Williamson D et al., 1998; Franco RF et al., 1998; Norström E et al., 2002; Mumford AD et al., 2003; Steen M et al., 2004; reviewed by Moore GW et al., 2023).
Where:
  F5 R334T, F5 I387T = any of F5a I387T, F5a R334T
  F5a I387T = complex of F5 I387T (29-534), F5(1574-2224)
  F5a R334T = complex of F5 R334T (29-534), F5(1574-2224)
  Activated protein C:Protein S = complex of Activated protein C, 11xCbxE-PROS1
  Activated protein C = complex of 8xCbxE-3D-PROC(43-197), Ca2+, PROC(212-461)
  8xCbxE-3D-PROC(43-197): with L-gamma-carboxyglutamic acid at 71, L-gamma-carboxyglutamic acid at 68, L-gamma-carboxyglutamic acid at 67, L-gamma-carboxyglutamic acid at 62, L-gamma-carboxyglutamic acid at 61, L-gamma-carboxyglutamic acid at 58, L-gamma-carboxyglutamic acid at 56, L-gamma-carboxyglutamic acid at 49, (2S,3R)-3-hydroxyaspartic acid at 113
  11xCbxE-PROS1: with L-gamma-carboxyglutamic acid at 77, L-gamma-carboxyglutamic acid at 73, L-gamma-carboxyglutamic acid at 70, L-gamma-carboxyglutamic acid at 67, L-gamma-carboxyglutamic acid at 66, L-gamma-carboxyglutamic acid at 61, L-gamma-carboxyglutamic acid at 60, L-gamma-carboxyglutamic acid at 57, L-gamma-carboxyglutamic acid at 55, L-gamma-carboxyglutamic acid at 48, L-gamma-carboxyglutamic acid at 47
PMID: 36695379, 14695241, 12091344, 14617013, 9858251, 9454742

Genes (3): F5, PROC, PROS1